Relations of Homo sapiens STAC2 in Comparative Toxicogenomics Database, through Pathway Commons

STAC2 is affected by N-methyl-4-phenylpyridinium [PMID 24810058]; S-(1,2-dichlorovinyl)-L-cysteine [PMID 35811015]; aflatoxin B1 [PMID 22100608, 32234424]; aldehyde [PMID 25014914]; benzo[a]pyrene [PMID 27901495]; butanal [PMID 26079696]; cadmium atom [PMID 24376830]; clothianidin [PMID 31626844]; copper(II) sulfate [PMID 19549813]; ethylparaben [PMID 37690743]; fonofos [PMID 22847954]; lipopolysaccharide [PMID 35811015]; nickel atom [PMID 25583101]; niclosamide [PMID 36318118]; paracetamol [PMID 29067470]; parathion [PMID 22847954]; pentanal [PMID 26079696]; phenobarbital [PMID 19084549]; propanal [PMID 26079696]; rotenone [PMID 29955902]; silicon dioxide [PMID 25895662]; sulforaphane [PMID 31838189]; terbufos [PMID 22847954]; tunicamycin [PMID 22378314].